acetylmonoethylcholine
Homo sapiens, Comparative Toxicogenomics Database, MeSH C016197

Acetylmonoethylcholine results in increased activity of protein:
- CHRM1, CHRM3 (PMID 31830555)
